Reaction: S-adenosyl-L-homocysteine + H(+) + 2,5,7-trihydroxy-4'-methoxyisoflavanone = S-adenosyl-L-methionine + (2R,3S)-2,4',5,7-tetrahydroxyisoflavanone
Mass and charge balanced.

The same reaction in each source database:
- MetaCyc: S-adenosyl-L-methionine + (2R,3S)-2,4',5,7-tetrahydroxyisoflavanone => (2R,3S)-2,5,7-trihydroxy-4'-methoxyisoflavanone + S-adenosyl-L-homocysteine + H+
- ModelSEED: S-Adenosyl-L-methionine + 2-Hydroxy-2,3-dihydrogenistein = S-Adenosyl-homocysteine + H+ + 2,5,7-trihydroxy-4'-methoxyisoflavanone

Names: RXN-5501.c
EC numbers: 2.1.1
Source identifiers: MetaCyc RXN-5501, ModelSEED rxn24104
MetaNetX MNXR121820
